EC 2.1.1.345: psilocybin synthase

Reaction catalysed:
- norbaeocystin + 2 S-adenosyl-L-methionine = psilocybin + 2 S-adenosyl-L-homocysteine + 2 H(+)
Comments:
- Isolated from the fungus Psilocybe cubensis.
- The product, psilocybin, is a psychoactive compound.
Class: Transferases (EC 2.-.-.-) > Transferring one-carbon groups (EC 2.1.-.-) > Methyltransferases (EC 2.1.1.-)
Rhea reactions: norbaeocystin + 2 S-adenosyl-L-methionine = psilocybin + 2 S-adenosyl-L-homocysteine + 2 H(+) (RHEA:55568)
Pathways recorded on its proteins:
- Secondary metabolite biosynthesis (2)

Swiss-Prot proteins (2 in 2 organisms):
- Psilocybe cubensis (Psychedelic mushroom) (Stropharia cubensis): psiM (P0DPA9)
- Psilocybe cyanescens: psiM (A0A286LEZ7)
